Thiamine metabolism in an organism that the file does not name
Subsystem of OptFlux repository model iMF721, a genome-scale metabolic model of an organism that the file does not name. It holds 6 reactions and 4 genes.
The model file names no subsystems; reactions are grouped by the subsystem or pathway that their identifiers have in BiGG, VMH, KEGG or MetaCyc, so a group may be only a fragment of its pathway.

1. 1-Deoxy-D-xylulose-5-phosphate pyruvate-lyase (carboxylating) (rxn03909), EC 2.2.1.7
   Pyruvate + H+ + Glyceraldehyde3-phosphate → CO2 + 1-deoxy-D-xylulose5-phosphate  (cytosol)
   Genes: PSHAa2366

2. glycine oxidase (rxn07295), EC 1.4.3.19
   Glycine → 3 H+ + Iminoglycine  (cytosol)
   Genes: PSHAa0481

3. ATP:4-amino-5-hydroxymethyl-2-methylpyrimidine 5-phosphotransferase (rxn02484), EC 2.7.1.49
   ATP + Toxopyrimidine ⇌ ADP + 4-Amino-5-phosphomethyl-2-methylpyrimidine  (cytosol)
   Genes: PSHAa0484

4. ATP:4-amino-2-methyl-5-phosphomethylpyrimidine phosphotransferase (rxn03108), EC 2.7.4.7
   ATP + 4-Amino-5-phosphomethyl-2-methylpyrimidine ⇌ ADP + 4-Amino-2-methyl-5-diphosphomethylpyrimidine  (cytosol)
   Genes: PSHAa0484

5. 2-Methyl-4-amino-5-hydroxymethylpyrimidine-diphosphate:4-methyl-5- (rxn02305), EC 2.5.1.3
   H+ + 4-Methyl-5--2-phosphoethyl-thiazole + 4-Amino-2-methyl-5-diphosphomethylpyrimidine ⇌ PPi + Thiamine phosphate  (cytosol)
   Genes: PSHAa0484

6. ATP:thiamin-phosphate phosphotransferase (rxn00438), EC 2.7.4.16
   ATP + Thiamine phosphate ⇌ ADP + TPP  (cytosol)
   Genes: PSHAa2369